A lipid-related gene of Mus musculus (LIPID MAPS Proteome Database).

EC Number: 2.7.1.151
Catalytic Activity: 2 ATP + 1D-myo-inositol 1,4,5-trisphosphate = 2 ADP + 1D-myo-inositol 1,3,4,5,6-pentakisphosphate.
Function: Inositol phosphate kinase with a broad substrate specificity. Has a preference for inositol 1,4,5-trisphosphate (Ins(1,4,5)P3) and inositol 1,3,4,6-tetrakisphosphate (Ins(1,3,4,6)P4) (By similarity). {ECO:0000250}.
Similarity: Belongs to the inositol phosphokinase (IPK) family. {ECO:0000305}.
Subcellular Location: Nucleus {ECO:0000250}.
KEGG pathways: Inositol phosphate metabolism
Reactome pathways: Inositol phosphate metabolism; Synthesis of IPs in the nucleus
GO function: ATP binding (IEA); inositol-1,4,5-trisphosphate 3-kinase activity (IMP); inositol-1,4,5-trisphosphate 6-kinase activity (IEA); inositol tetrakisphosphate 3-kinase activity (IMP)
GO process: inositol phosphate biosynthetic process (IMP); neural tube formation (IMP)
GO component: nucleus (IEA)
Domains: Inositol polyphosphate kinase

This is Ipmk, inositol polyphosphate multikinase (Mus musculus).